MNXR97099: Diacylglycerol kinase (18:0/18:1(9Z))

Reaction: 1,2-Diacyl-sn-glycerol (1-octadecanoyl,2-(9Z)-octadecenoyl, 18:0/18:1(9Z)) + ATP = 1-octadecanoyl,2-(9Z)-octadecenoyl-sn-glycerol 3-phosphate + ADP
Not balanced or not checked.
Compounds:
- 1,2-Diacyl-sn-glycerol (1-octadecanoyl,2-(9Z)-octadecenoyl, 18:0/18:1(9Z)) (MNXM145575; biggM:12dgr1801819Z)
- ATP (MNXM3; chebi:30616), C10H12N5O13P3, charge -4, SMILES NC1=NC=NC2=C1N=CN2[C@@H]1O[C@H](COP(=O)([O-])OP(=O)([O-])OP(=O)([O-])[O-])[C@@H](O)[C@H]1O
- 1-octadecanoyl,2-(9Z)-octadecenoyl-sn-glycerol 3-phosphate (MNXM145678; biggM:pa1801819Z)
- ADP (MNXM40333; chebi:456216), C10H12N5O10P2, charge -3, SMILES NC1=NC=NC2=C1N=CN2[C@@H]1O[C@H](COP(=O)([O-])OP(=O)([O-])[O-])[C@@H](O)[C@H]1O

The same reaction in each source database:
- BiGG DAGK1801819Z (Diacylglycerol kinase (18:0/18:1(9Z))): ADP C10H12N5O10P2 + H+ + 1-octadecanoyl,2-(9Z)-octadecenoyl-sn-glycerol 3-phosphate = ATP C10H12N5O13P3 + 1,2-Diacyl-sn-glycerol (1-octadecanoyl,2-(9Z)-octadecenoyl, 18:0/18:1(9Z))
- BiGG DAGK1801819Zh (Diacylglycerol kinase (18:0/18:1(9Z)), chloroplast): ADP C10H12N5O10P2 + H+ + 1-octadecanoyl,2-(9Z)-octadecenoyl-sn-glycerol 3-phosphate = 1,2-Diacyl-sn-glycerol (1-octadecanoyl,2-(9Z)-octadecenoyl, 18:0/18:1(9Z)) + ATP C10H12N5O13P3
- ModelSEED rxn34880 (diacylglycerol kinase (18:0/18:1(9Z)); R_DAGK1801819Z): ATP + 1,2-Diacyl-sn-glycerol (1-octadecanoyl,2-(9Z)-octadecenoyl, 18:0/18:1(9Z)) = ADP + H+ + 1-octadecanoyl,2-(9Z)-octadecenoyl-sn-glycerol 3-phosphate
- ModelSEED rxn34881 (diacylglycerol kinase (18:0/18:1(9Z)), chloroplast; R_DAGK1801819Zh; diacylglycerol kinase (18:0/18:1(9Z))): ATP + 1,2-Diacyl-sn-glycerol (1-octadecanoyl,2-(9Z)-octadecenoyl, 18:0/18:1(9Z)) = ADP + H+ + 1-octadecanoyl,2-(9Z)-octadecenoyl-sn-glycerol 3-phosphate
